Kinase: LRRK2 (leucine rich repeat kinase 2)
Species: Bos taurus
Database: PhosphoSitePlus kinase-substrate dataset
Notation: residue and position, then seven residues on each side, with modifiable residues in lower case

Substrates (5):
- TUBB (tubulin beta class I): T107 NWAKGHYtEGAELVD in Tubulin (in vitro, human kinase)
- TUBB2B (tubulin, beta 2B class IIb): T107 NWAKGHYtEGAELVD in Tubulin (in vitro, human kinase)
- TUBB3 (tubulin beta 3 class III): T107 NWAKGHYtEGAELVD in Tubulin (in vitro, human kinase)
- TUBB4: T107 NWAKGHYtEGAELVD in Tubulin (in vitro, human kinase)
- TUBB4B (tubulin beta 4B class IVb): T107 NWAKGHYtEGAELVD in Tubulin (in vitro, human kinase)
